Synthesis and degradation of ketone bodies in Ogataea polymorpha
Subsystem of hanpo-GEM, a genome-scale metabolic model of Ogataea polymorpha. It holds 4 reactions and 2 genes.

1. acetyl-CoA C-acetyltransferase, EC 2.3.1.9
   2 acetyl-CoA <=> acetoacetyl-CoA + CoA  (cytoplasm)
   Genes: Hanpo2_16634

2. hydroxymethylglutaryl CoA synthase, EC 2.3.3.10
   acetoacetyl-CoA + acetyl-CoA + H2O => 3-hydroxy-3-methylglutaryl-CoA + CoA + H+  (cytoplasm)
   Genes: Hanpo2_16399

3. acetyl-CoA C-acetyltransferase, EC 2.3.1.9
   2 acetyl-CoA <=> acetoacetyl-CoA + CoA  (mitochondrion)
   Genes: Hanpo2_16634

4. hydroxymethylglutaryl CoA synthase, EC 2.3.3.10
   acetoacetyl-CoA + acetyl-CoA + H2O => 3-hydroxy-3-methylglutaryl-CoA + CoA + H+  (mitochondrion)
   Genes: Hanpo2_16399

Genes: Hanpo2_16634, Hanpo2_16399